RHEA:47864: 1,2,3-trioctanoylglycerol + H2O = dioctanoylglycerol + octanoate + H(+)

Left side:
- 1,2,3-trioctanoylglycerol [trioctanoin]: CHEBI:76978; formula C27H50O6, charge 0; SMILES CCCCCCCC(=O)OCC(COC(=O)CCCCCCC)OC(=O)CCCCCCC
- H2O [water]: CHEBI:15377; formula H2O, charge 0; SMILES O
Right side:
- dioctanoylglycerol: CHEBI:88066; formula C19H36O5, charge 0; SMILES [1*]OCC(COC(=O)CCCCCCC)O[2*]
- octanoate: CHEBI:25646; formula C8H15O2, charge -1; SMILES CCCCCCCC(=O)[O-]
- H(+) [hydron]: CHEBI:15378; formula H, charge 1; SMILES [H+]
Reaction SMILES (left to right): CCCCCCCC(=O)OCC(COC(=O)CCCCCCC)OC(=O)CCCCCCC.[H]O[H]>>[1*]OCC(COC(=O)CCCCCCC)O[2*].CCCCCCCC(=O)[O-].[H+]
Status: approved, chemically balanced.
Gene Ontology function: GO:0004806 triacylglycerol lipase activity
Specific form of: a triacylglycerol + H2O = a diacylglycerol + a fatty acid + H(+) (RHEA:12044)
General form of 2 reaction(s):
- 1,2,3-trioctanoylglycerol + H2O = 1,2-dioctanoyl-sn-glycerol + octanoate + H(+) (RHEA:40047)
- 1,2,3-trioctanoylglycerol + H2O = 2,3-dioctanoyl-sn-glycerol + octanoate + H(+) (RHEA:40055)

Enzymes curated in Swiss-Prot (13 proteins, 9 organisms):
- Arabidopsis thaliana (Mouse-ear cress): LIP1, Triacylglycerol lipase 1 (Q71DJ5; physiological direction left-to-right; experimental; PMID:16226259)
- Homo sapiens (Human): CEL, Bile salt-activated lipase (P19835; physiological direction left-to-right; experimental; PMID:27650499); PNLIPRP2, Pancreatic lipase-related protein 2 (P54317; physiological direction left-to-right; experimental; PMID:15287741, PMID:17401110, PMID:18702514, PMID:21652702, PMID:26494624)
- Mus musculus (Mouse): Pnliprp2, Pancreatic lipase-related protein 2 (P17892; physiological direction left-to-right; experimental; PMID:21382969); Cel, Bile salt-activated lipase (Q64285; physiological direction left-to-right; by similarity)
- Rattus norvegicus (Rat): Cel, Bile salt-activated lipase (P07882; physiological direction left-to-right; by similarity); Pnliprp2, Pancreatic lipase-related protein 2 (P54318; physiological direction left-to-right; experimental; PMID:8656075)
- Saccharomyces cerevisiae (strain ATCC 204508 / S288c) (Baker's yeast): TGL2, Triacylglycerol lipase 2 (P54857; physiological direction left-to-right; experimental; PMID:19959834, PMID:28119444)
- Sus scrofa (Pig): PNLIPRP2, Pancreatic lipase-related protein 2 (D7EZN2; physiological direction left-to-right; experimental; PMID:23770034)
- Bos taurus (Bovine): PNLIPRP2, Pancreatic lipase-related protein 2 (A5PK46; physiological direction left-to-right; by similarity); CEL, Bile salt-activated lipase (P30122; physiological direction left-to-right; by similarity)
- Cavia porcellus (Guinea pig): PNLIPRP2, Pancreatic lipase-related protein 2 (P81139; physiological direction left-to-right; by similarity)
- Myocastor coypus (Coypu) (Mus coypus): PNLIPRP2, Pancreatic lipase-related protein 2 (Q64424; physiological direction left-to-right; by similarity)

Literature: PMID:21382969, PMID:15287741, PMID:19959834, PMID:23770034, PMID:16226259, PMID:17401110, PMID:26494624
